IL1R1: innate immunity interactions
Curated in InnateDB. Organism: Homo sapiens.

AKT1 physically interacts with IL1R1 (physical interaction). coimmunoprecipitation, kidney cell line, PMID 12906710
Complex of 3 interactors (physical association). anti tag coimmunoprecipitation, kidney cell line, PMID 11909531
Complex of 3 interactors (physical association). anti tag coimmunoprecipitation, kidney cell line, PMID 9430229
Complex of 3 interactors (physical association). coimmunoprecipitation, kidney cell line, PMID 9430229
Complex of 4 interactors (physical association). coimmunoprecipitation, liver cancer cell, PMID 15044087
Complex of 5 interactors (physical association). coimmunoprecipitation, embryonic kidney epithelial cell, kidney, PMID 15866876
EGR1 interacts with IL1R1 (physical association; IL1R1 dna). chromatin immunoprecipitation assay, prostate cancer cell line, PMID 19032775
FREM1 interacts with IL1R1 (physical association). coimmunoprecipitation, epithelial cell, cervical cancer cell line, PMID 19940113
GATA3 interacts with IL1R1 (physical association; IL1R1 dna). chromatin immunoprecipitation assay, T-helper 1 cell, peripheral blood, PMID 23232398
IL1R1 interacts with IRAK4 (physical association). affinity chromatography technology, PMID 12609980; anti tag coimmunoprecipitation, epithelial cell, embryonic kidney cell line, PMID 15905496
IL1R1 physically interacts with IL1A (physical interaction). chromatography technology, PMID 8142597
IL1R1 physically interacts with IL1B (physical interaction). chromatography technology, PMID 8142597; x-ray crystallography, PMID 9062193; pull down, PMID 7878046
IL1R1 physically interacts with IL1RAP (physical interaction). anti tag coimmunoprecipitation, epithelial cell, cervical cancer cell line, PMID 9371760; coimmunoprecipitation, epithelial cell, embryonic kidney cell line, PMID 15866876
IL1R1 physically interacts with IL1RN (physical interaction). chromatography technology, PMID 8142597; x-ray crystallography, PMID 7867645; x-ray crystallography, PMID 9062194
IL1R1 physically interacts with IRAK1 (physical interaction). anti tag coimmunoprecipitation, kidney cell line, PMID 9374458; coimmunoprecipitation, kidney cell line, PMID 16286016; coimmunoprecipitation, kidney cell line, PMID 12242293; coimmunoprecipitation, kidney cell line, PMID 12609980
IL1R1 physically interacts with TRAF6 (physical interaction). coimmunoprecipitation, kidney cell line, PMID 16286016; coimmunoprecipitation, kidney cell line, PMID 12242293; coimmunoprecipitation, kidney cell line, PMID 12609980; coimmunoprecipitation, epithelial cell, breast adenocarcinoma cell line, PMID 16354686; enzymatic study, PMID 18996842
IRAK1 interacts with IL1R1 (physical association). coimmunoprecipitation, PMID 8599092; affinity chromatography technology, PMID 12242293; affinity chromatography technology, PMID 22904187; affinity chromatography technology, PMID 8599092; affinity chromatography technology, PMID 16024789; affinity chromatography technology, PMID 12609980; anti tag coimmunoprecipitation, epithelial cell, embryonic kidney cell line, PMID 15905496; affinity chromatography technology, PMID 24735611
IRAK2 physically interacts with IL1R1 (physical interaction). anti tag coimmunoprecipitation, kidney cell line, PMID 9374458; gst pull down, PMID 12659850; enzymatic study, PMID 18996842
IRAK4 physically interacts with IL1R1 (physical interaction). coimmunoprecipitation, kidney cell line, PMID 12609980
MYD88 interacts with IL1R1 (physical association). coimmunoprecipitation, epithelial cell, cervical cancer cell line, PMID 19940113; affinity chromatography technology, PMID 10854325; affinity chromatography technology, PMID 9374458; affinity chromatography technology, PMID 9575168; affinity chromatography technology, PMID 22904187; affinity chromatography technology, PMID 12609980; anti tag coimmunoprecipitation, epithelial cell, embryonic kidney cell line, PMID 15905496; affinity chromatography technology, PMID 24735611
MYD88 physically interacts with IL1R1 (physical interaction). coimmunoprecipitation, kidney cell line, PMID 16286016; gst pull down, PMID 12659850; coimmunoprecipitation, kidney cell line, PMID 12609980; coimmunoprecipitation, epithelial cell, breast adenocarcinoma cell line, PMID 16354686
RAC1 physically interacts with IL1R1 (physical interaction). coimmunoprecipitation, epithelial cell, breast adenocarcinoma cell line, PMID 16354686
TBX21 interacts with IL1R1 (physical association; IL1R1 dna). chromatin immunoprecipitation assay, T-helper 1 cell, peripheral blood, PMID 23232398
TMED7 physically interacts with IL1R1 (physical interaction). anti tag coimmunoprecipitation, kidney cell line, PMID 12721283